Pathway figure: Predicted purine biosynthetic pathway in GBS
Paper: Regulation of purine biosynthesis by a eukaryotic-type kinase in Streptococcus agalactiae. Lakshmi Rajagopal, et al. Mol Microbiol. ;56(5):1329-1346. PMC2366208, F3
Possible Homo sapiens genes, matched automatically to the figure's text: PURB, NT5C2, PFAS, ATIC, BRAP, MFAP1, PURA, EMP2, S100A6

Caption: Predicted purine biosynthetic pathway in GBS. The de novo purine biosynthetic and salvage pathways, based on homologues present in the GBS genome, are shown. Dotted lines represent the de novo pathway, filled lines represent the salvage pathway and the double lines indicate steps common to both pathways. Dashed line indicates salvage of AICA (see below) in E. coli and S. typhimurium. Precursors and products are indicated in bold letters and enzymes catalysing the reactions are represented by their genes. SAG denotes ORF numbers from the S. agalactiae genome (). R5P, ribose 5-phosphate; PRPP, phosphoribosylpyrophosphate; PRA, 5-phospho-β-d-ribosylamine; GAR, 5′-phosphoribosylglycinamide; FGAR, 5′-phosphoribosyl-N-formylglycinamide; FGAM, 5′-phosphoribosyl-N-formylglycinamidine; AIR, 5′-phosphoribosyl-5-aminoimidazole; NCAIR, 5′phosphoribosyl-5-carboxyaminoimidazole; CAIR, 5′-phosphoribosyl-5-aminoimidazole-4-carboxylate; SAICAR, 5′-phosphoribosyl-4-(N-succino-carboxamide)-5-aminoimidazole; AICAR, 5′phosphoribosyl-4-carboximide-5-aminoimidazole ribonucleotide; FAICAR, 5′-phosphoribosyl-4-carboximide-5-formaminoimidazole; IMP, inosine 5′-monophosphate; XMP, xanthosine monophosphate; GMP, guanosine monophosphate; GTP, guanosine triphosphate; sAMP, adenylosuccinate; AMP, adenosine monophosphate; ATP, adenosine triphosphate; PPi, inorganic pyrophosphate; prsA, ribose-phosphate pyrophosphokinase; purF, glutamine PRPP amidotransferase; purD, GAR synthetase; purN, GAR trans-formylase-N; purL, FGAM synthetase; purM, AIR synthetase; purK, NCAIR synthetase; purE, NCAIR mutase; purC, SAICAR synthetase; purH, AICAR trans-formylase/IMP cyclohydrolase; guaB, IMP dehydrogeanse (IMPDH); guaA, GMP synthetase; guaC, GMP reductase; purA, sAMP synthetase; purB, sAMP lyase; deoD-1/deoD-2, purine nucleoside phosphorylase; apt, adenine phosphoribosyltransferase; xpt, xanthine phosphoribosyltransferase; guaF, guanine-hypoxanthine phosphoribosyltransferase.aTwo-monocistronic copies of prsA (SAG0018 and SAG1097) are present on the GBS genome.
